Formal Modeling and Analysis of the MAL-Associated Biological Regulatory Network: Insight into Cerebral Malaria
Formal Modeling and Analysis of the MAL-Associated Biological Regulatory Network: Insight into Cerebral Malaria. Jamil Ahmad, et al. PLoS One. 2012;7(3):e33532. PMC3316585, F1

The TLR2/4 signalling pathway starts with recognition (1) of PAMPs by TLRs. This activates (2) BTK which phosphorylates (3) MAL. MyD88 adapter protein and kinases are recruited (4) and activated around MAL. This eventually leads to the activation (5) of NF-B as IB is degraded. The proinflammatory cytokine genes are expressed (6) producing INCY that are secreted (7). INCY are responsible (8) for the production of inflammation and activation of their respective receptors. This again activates NF- B (9a) and through an alternate pathway induces the production of SOCS-1 (9b). SOCS-1 negatively regulates MAL by polyubiquitination (10a) and blocks NF- B mediated expression (10b). Abbreviations: TLR, toll like receptors; PAMPs, pathogen associated molecular patterns; BTK, bruton's tyrosine kinase; MAL, MyD88 adapter like; MyD88, myeloid differentiation response protein; NF-B, nuclear factor kappa-light-chain-enhancer of activated B cells; IB, inhibitor of B; INCY, proinflammatory cytokines; SOCS-1, suppressor of cytokine signaling-1 , , .

Text mining of the figure suggests these Homo sapiens genes: BTK, MAL, TLR2, TLR4
